stearate biosynthesis I (animals)

Organism: Homo sapiens
Source: HumanCyc (Pathway Commons 12) PWY-5972

stearate is a saturated fatty acid that occurs in many animal and vegetable fats and oils. It is an important constituent of milk fats, lard, and cocoa and shea butters. Stearate was first described by Michel Eugene Chevreul in 1823, and its name comes from Greek for "hard fat", reflecting the fact that stearate forms a waxy solid (PMID 16477801). In animals the precursor of stearate, palmitate, is produced by the cplx-7628 (FAS) complex, which is found in the cytoplasm (see pwy-5994). Further elongation, starting with stearate, is performed mainly in the ER by several membrane-bound enzymes. The enzymatic steps involved in the elongation process are principally the same as those carried out by FAS. However, the four principal successive steps of the elongation are performed by individual proteins, which may be physically associated (PMID 4379659, 16564093). Prior to elongation, palmitate is activated to palmitoyl-CoA by hs07766-monomer or a similar isozyme. The activated form is the substrate for the key enzyme of the pathway, the condensing enzyme, or elongase, which determines the rate of fatty acid elongation. Six distinct fatty acid elongase (Elovl) subtypes are present in the mouse, rat, and human genomes. However, only two of them, hs00873 and hs10142, are taking part in the elongation of palmitoyl-CoA to stearate in the ER. Several attempts that have been made to purify the enzymes involved in the microsomal elongation process were largely unsuccessful, owing to the hydrophobic properties of the proteins (PMID 16564093). One exception was the partial purification of monomer-14114 from rat liver microsomes (PMID 500661).
PMID: 4379659, 15654130

Steps in order:

Step 1. palmitate + ATP + coenzyme A → palmitoyl-CoA + AMP + diphosphate
Equation: ATP + coenzyme A + palmitate → diphosphate + palmitoyl-CoA + AMP
Location: cytosol
Enzyme or catalyst: LACS 5 (ACSL5) | Long-chain-fatty-acid--CoA ligase ACSBG2 | FATP-2 (SLC27A2) [peroxisomal membrane] | long-chain-fatty-acid--CoA ligase 1 (ACSL1) | hBG1 (ACSBG1) | LACS 4 (ACSL4) | LACS 3 (ACSL3) (EC 6.2.1.3)
PMID: 10198260, 10548543
Next: step 2

Step 2. palmitoyl-CoA + malonyl-CoA + H+ → 3-oxo-stearoyl-CoA + CO2 + coenzyme A
Equation: H+ + palmitoyl-CoA + malonyl-CoA → coenzyme A + CO2 + 3-oxo-stearoyl-CoA
Location: cytosol
Enzyme or catalyst: CGI-88 (ELOVL1) [endoplasmic reticulum] | long chain fatty acid elongase 6 (ELOVL6) [membrane] (EC 2.3.1.-)
Where:
  3-oxo-stearoyl-CoA = 3-oxooctadecanoyl-CoA
PMID: 15654130, 11567032
Next: step 3

Step 3. 3-oxo-stearoyl-CoA + NADPH + H+ → (3R)-3-hydroxy-stearoyl-CoA + NADP+
Equation: NADPH + H+ + 3-oxo-stearoyl-CoA → NADP+ + (3R)-3-hydroxy-stearoyl-CoA
Location: cytosol
EC 1.1.1.-
Where:
  (3R)-3-hydroxy-stearoyl-CoA = 3-hydroxyoctadecanoyl-CoA
Next: step 4

Step 4. (3R)-3-hydroxy-stearoyl-CoA → trans-octadec-2-enoyl-CoA + H2O
Equation: (3R)-3-hydroxy-stearoyl-CoA → trans-octadec-2-enoyl-CoA + H2O
Location: cytosol
EC 4.2.1.-
Where:
  trans-octadec-2-enoyl-CoA = trans-2-octadecenoyl-CoA
Next: step 5

Step 5. trans-octadec-2-enoyl-CoA + NADPH + H+ → stearoyl-CoA + NADP+
Equation: NADPH + trans-octadec-2-enoyl-CoA + H+ → NADP+ + stearoyl-CoA
Location: cytosol
EC 1.3.1.-
Next: step 6

Step 6. stearoyl-CoA + H2O → stearate + coenzyme A + H+
Equation: H2O + stearoyl-CoA → coenzyme A + H+ + stearate
Location: cytosol
Enzyme or catalyst: CTE-II (ACOT7) [cytoplasm] | acyl-CoA thioesterase 4, proxisomal (ACOT4) [peroxisome] | acyl-CoA thioesterase 1, cytosolic (ACOT1) | ZAP128 (ACOT2) [mitochondrial matrix] (EC 3.1.2.2)
PMID: 16940157

Participating genes (13): ACOT1, ACOT2, ACOT4, ACOT7, ACSBG1, ACSBG2, ACSL1, ACSL3, ACSL4, ACSL5, ELOVL1, ELOVL6, SLC27A2